cerivastatin
Oryctolagus cuniculus, Comparative Toxicogenomics Database, MeSH C086276

Effects on cell and tissue processes:
- cerivastatin results in decreased protein prenylation, in Osteoclasts (PMID 12510809)
